Pathway figure: Potentiation of growth factor signaling pathways involved in cell cycle progression in liver regeneration
Paper: Role of ischaemic preconditioning in liver regeneration following major liver resection and transplantation. D Gomez, et al. World J Gastroenterol. 2007 Feb 7;13(5):657-670. PMC4065997, F2

Caption: Potentiation of growth factor signaling pathways involved in cell cycle progression in liver regeneration. NPCs: Non-parenchymal cells; HGF: Hepatocyte growth factor; EGF: Epidermal growth factor; TGF-α: Transforming growth factor-α; EGFR: Epidermal growth factor receptor; ERK-1/2: Extracellular regulated kinases 1/2; JNK: c-jun-NH2-terminal kinase; PI 3K/Akt: Phosphatidylinositol 3-kinase/Akt-signal pathway.
